Curated chemical-gene interactions, Comparative Toxicogenomics Database
Organism: Mus musculus

The compound results in increased expression of mRNA:
- Havcr1, Lcn2, Spp1, Timp1 (PMID 22863853)

Compound: methylamphotericin B (MeSH C017501)
